EC 1.3.99.18: quinaldate 4-oxidoreductase

Other names: quinaldic acid 4-oxidoreductase
Class: Oxidoreductases (EC 1.-.-.-) > Acting on the CH-CH group of donors (EC 1.3.-.-) > With other acceptors (EC 1.3.99.-)
Reaction catalysed:
- quinaldate + A + H2O = kynurenate + AH2
Rhea reactions: quinaldate + A + H2O = kynurenate + AH2 (RHEA:16697)
Comments:
- The enzyme from Pseudomonas sp. AK2 also acts on quinoline-8-carboxylate, whereas that from Serratia marcescens 2CC-1 will oxidize nicotinate; quinaldate is a substrate for both of these enzymes.
- 2,4,6-Trinitrobenzene sulfonate acid, 1,4-benzoquinone, 1,2-naphthoquinone, nitroblue tetrazolium (NBT), thionine and menadione will serve as an electron acceptor for the former enzyme and ferricyanide for the latter; Meldola blue, iodonitrotetrazolium chloride (INT), phenazine methosulfate (PMS), 2,6-dichlorophenolindophenol (DCPIP) and cytochrome c will act as electron acceptors for both.
